# Captopril metabolic pathway (PW124507)

Organism: Homo sapiens
Category: Metabolic

## Proteins
Solute carrier family 15 member 1 (SLC15A1, P46059); Bile salt export pump (ABCB11, O95342); Solute carrier family 22 member 6 (SLC22A6, Q4U2R8); Cytochrome P450 3A4 (CYP3A4, P08684)

## Compounds and other labels in the diagram
Captopril; Disulfide 

## Description
Captopril is a potent, competitive inhibitor of angiotensin-converting enzyme (ACE), the enzyme responsible for the conversion of angiotensin I (ATI) to angiotensin II (ATII). ATII regulates blood pressure and is a key component of the renin-angiotensin-aldosterone system (RAAS). Captopril may be used in the treatment of hypertension. (DrugBank) Major metabolites are captopril-cysteine disulfide and the disulfide dimer of captopril. Metabolites are produced by Cytochrome P450 3A4 in the liver and may undergo reversible interconversion. These metabolites are excreted via the Organic anion transporter 1 (OAT1).

## References
PMID 29126136, PMID 21942630